CSNK2A1 (casein kinase 2, alpha 1 polypeptide)
Signalling relations curated in SPIKE. Organism: Homo sapiens.

- Member of: CK2 (complex)
- Upstream: CDK1 regulates (effect not stated) CSNK2A1 by phosphorylation [St-Denis 2009, PMID 19387552]
- Upstream: FACT complex activates (+) the regulation of TP53 by CK2 by physical interaction, acting on CSNK2A1 [Keller 2002, PMID 12393879]
- Upstream: PP2A inhibits (-) the regulation of TOP2A by CK2 by dephosphorylation, acting on CSNK2A1 [Escargueil 2007, PMID 17212588]
- Downstream: CSNK2A1 activates (+) CDH1 by phosphorylation. Imported from Kegg by Jeckie Assa [Lickert 2000, PMID 10671552]
- Downstream: CSNK2A1 activates (+) CTNNB1 by phosphorylation [Song 2003, PMID 12700239] [Bek 2002, PMID 12432063]
- Downstream: CSNK2A1 inhibits (-) PRKDC by physical interaction [Olsen 2010, PMID 20711232]
- Downstream: CSNK2A1 activates (+) PRKDC by physical interaction [Olsen 2010, PMID 20711232]
- Interacts with: BRF1 (IP) [PMID 16713569]; ATF2 [PMID 9685505]; KIF5C (Y2H) [PMID 19011756]; RELA [PMID 10938077]; PTPN1 [PMID 9600099]; PRKAR2A [PMID 16430890]; KANK2 [PMID 17476305]; ZHX1 (IP) [PMID 16169070, 16713569]; XRCC1 [PMID 15367657]; XRCC4 [PMID 15385968]; PIN1 (IP) [PMID 11940573, 12396231, 16713569]; WAS (Y2H) [PMID 17145710]; RNPS1 (Y2H) [PMID 17145710, 17353931]; PML (Y2H) [PMID 16873060, 17145710]; YWHAB (Y2H) [PMID 15324660, 17145710, 17353931]; PP2A (Y2H) [PMID 9139659]; RBM10 (IP) [PMID 16713569]; BRCA1 (IP) [PMID 16713569]; ARRB1 (Y2H) [PMID 17145710, 17353931]; SFN [PMID 15778465]; PLEKHO1 (Y2H) [PMID 12396231]; HIF1A [PMID 17382325]; MCRS1 (Y2H) [PMID 17145710, 17353931]; SUB1 [PMID 7809103]; CDC34 [PMID 11546811]
- Interacts with: PACS1 (IP) [PMID 16977309]; CSNK2A2 (Y2H) [PMID 19011756]; CSNK2B (IP) [PMID 10094392, 14667819, 16713569]; NOLC1 (IP) [PMID 18790693]; MDC1 [PMID 18583988]; SET [PMID 17309103]; SPTBN1 (Y2H) [PMID 17145710]; SPIB [PMID 8632909, 10618498]; HSP90B1 [PMID 11557039]